L-ascorbate degradation in Shigella boydii serotype 4 (strain Sb227)

Class: Cofactor degradation

Sub-pathway: D-xylulose 5-phosphate from L-ascorbate
Step 1 of 4: Probable L-ascorbate-6-phosphate lactonase UlaG, gene ulaG (SBO_4263), UniProt Q31TC3, EC 3.1.1.-
  L-ascorbate 6-phosphate + H2O = 3-dehydro-L-gulonate 6-phosphate [RHEA:28803]
  Cofactors: a divalent metal cation
  Location: Cytoplasm
  Function: Probably catalyzes the hydrolysis of L-ascorbate-6-P into 3-keto-L-gulonate-6-P. Is essential for L-ascorbate utilization under anaerobic conditions.
  Evidence for the pathway: by sequence model
Step 2 of 4: 3-keto-L-gulonate-6-phosphate decarboxylase UlaD, gene ulaD (SBO_4259), UniProt Q31TC7, EC 4.1.1.85
  3-dehydro-L-gulonate 6-phosphate + H(+) = L-xylulose 5-phosphate + CO2 [RHEA:14353]
  Cofactors: Mg(2+)
  Evidence for the pathway: by sequence model
Step 3 of 4: L-ribulose-5-phosphate 3-epimerase UlaE, gene ulaE (SBO_4258), UniProt Q31TC8, EC 5.1.3.22
  L-ribulose 5-phosphate = L-xylulose 5-phosphate [RHEA:18497]
  Evidence for the pathway: by sequence model
Step 4 of 4: Putative L-ribulose-5-phosphate 4-epimerase UlaF, gene ulaF (SBO_4257), UniProt P0C1B9, EC 5.1.3.4
  L-ribulose 5-phosphate = D-xylulose 5-phosphate [RHEA:22368]
  Cofactors: Zn(2+)
  Function: Catalyzes the isomerization of L-ribulose 5-phosphate to D-xylulose 5-phosphate. Is involved in the anaerobic L-ascorbate utilization.
  Evidence for the pathway: by sequence model
